perfluorododecanoic acid
Oncorhynchus mykiss, Comparative Toxicogenomics Database, MeSH C522391

Perfluorododecanoic acid binds to protein:
- ER (PMID 21163906)
